N-ethyl-1,2-diphenylethylamine
Homo sapiens, Comparative Toxicogenomics Database, MeSH C000598690

Interactions in context:
- CYP1A2 protein results in decreased alkylation of N-ethyl-1,2-diphenylethylamine (PMID 26276083)
- CYP2B6 protein results in decreased alkylation of N-ethyl-1,2-diphenylethylamine (PMID 26276083)
- CYP2C19 protein results in decreased alkylation of N-ethyl-1,2-diphenylethylamine (PMID 26276083)
- CYP2D6 protein results in decreased alkylation of N-ethyl-1,2-diphenylethylamine (PMID 26276083)
- CYP3A4 protein results in decreased alkylation of N-ethyl-1,2-diphenylethylamine (PMID 26276083)
